SNORD105 (Homo sapiens): relations recorded in Comparative Toxicogenomics Database

SNORD105 is affected by benzo[a]pyrene [PMID 27901495].